ATP-dependent Clp protease proteolytic subunit (clpP, b0437, UniProt P0A6G7)

Organism: Escherichia coli K-12 MG1655
EC: 3.4.21.92
General function: response to temperature stimulus
Specific function: Cleaves peptides in various proteins in a process that requires ATP hydrolysis. Has a chymotrypsin-like activity. Plays a major role in the degradation of misfolded proteins. May play the role of a master protease which is attracted to different substrates by different specificity factors such as ClpA or ClpX. Participates in the final steps of RseA-sigma-E degradation, liberating sigma-E to induce the extracytoplasmic-stress response. Degrades antitoxin MazE (PubMed:24375411).

Gene Ontology
Function: ATP-dependent peptidase activity; cytosol; identical protein binding; membrane; misfolded or incompletely synthesized protein catabolic process; proteasomal protein catabolic process; response to heat; response to temperature stimulus; serine-type endopeptidase activity; serine-type peptidase activity